Synaptic dysfunction leads to impaired, Learning and memory
Key event relationship 3078, AOP-Wiki
Upstream event: Synaptic dysfunction
Downstream event: impaired, Learning and memory

Part of:
- Neuron defect induced early behavioral change (AOP 471)